# Transferred to 6.3.5.2
EC 6.3.4.1
Class: Ligases > Forming carbon-nitrogen bonds > Other carbon-nitrogen ligases

## Comment
- Transferred entry: GMP synthase. Now included in EC 6.3.5.2, GMP synthase (glutamine-hydrolysing)

## History
- EC 6.3.4.1 created 1961, deleted 2013
